EC 2.4.1.33: mannuronan synthase

Reaction catalysed:
- [(1->4)-beta-D-mannuronosyl](n) + GDP-alpha-D-mannuronate = [(1->4)-beta-D-mannuronosyl](n+1) + GDP + H(+)
Other names: alginate synthase; mannuronosyl transferase
Comments:
- The enzyme catalyzes the polymerization of beta-D-mannuronate residues into a mannuronan polymer, an intermediate in the biosynthesis of alginate.
- It is found in brown algae and in alginate-producing bacterial species from the Pseudomonas and Azotobacter genera.
Class: Transferases (EC 2.-.-.-) > Glycosyltransferases (EC 2.4.-.-) > Hexosyltransferases (EC 2.4.1.-)
Rhea reactions: [(1->4)-beta-D-mannuronosyl](n) + GDP-alpha-D-mannuronate = [(1->4)-beta-D-mannuronosyl](n+1) + GDP + H(+) (RHEA:46876)
Pathways recorded on its proteins:
- Glycan biosynthesis; alginate biosynthesis (2)

Swiss-Prot proteins (2 in 1 organisms):
- Pseudomonas aeruginosa (strain ATCC 15692 / DSM 22644 / CIP 104116 / JCM 14847 / LMG 12228 / 1C / PRS 101 / PAO1): alg44 (Q9HY69), alg8 (Q52463)
